Caption: Effect of carbamazepine, fluphenazine, and pimozide on intracellular degradation of mutant ATZ. Soluble forms of ATZ (purple) are degraded by the proteasomal pathway (top right) and insoluble aggregates of ATZ (gold) are degraded by autophagy (bottom right). Carbamazepine appears to enhance autophagy and also the proteasome. Fluphenazine and pimozide enhance the autophagic degradation of ATZ.
Paper: Novel Treatment Strategies for Liver Disease Due to a1‐Antitrypsin Deficiency. Nicholas Maurice, et al. Clin Transl Sci. 2012 Jun;5(3):289-294. PMC3982223, F2
Pathway figure: Effect of carbamazepine, fluphenazine, and pimozide on intracellular degradation of mutant ATZ
